MNXR168009: reaction in the MetaNetX namespace

Reaction: CoA (MNXM727276) + zymosterol ester (MNXM89468) = an acyl-CoA (MNXM729257) + zymosterol (MNXM738369)
Not balanced or not checked.

The same reaction in each source database:
- Rhea 41476: zymosterol + an acyl-CoA = zymosterol ester + CoA
